RHEA:45464: icosanoyl-CoA 5-desaturase

Enzyme classification: EC 1.14.19.10, icosanoyl-CoA 5-desaturase
Equation: eicosanoyl-CoA + 2 Fe(II)-[cytochrome b5] + O2 + 2 H(+) = (5Z)-eicosenoyl-CoA + 2 Fe(III)-[cytochrome b5] + 2 H2O
Participants:
- eicosanoyl-CoA [icosanoyl-CoA(4−)]: CHEBI:57380; formula C41H70N7O17P3S, charge -4; SMILES CCCCCCCCCCCCCCCCCCCC(=O)SCCNC(=O)CCNC(=O)[C@H](O)C(C)(C)COP(=O)([O-])OP(=O)([O-])OC[C@H]1O[C@@H](n2cnc3c(N)ncnc32)[C@H](O)[C@@H]1OP(=O)([O-])[O-]
- O2 [dioxygen]: CHEBI:15379; formula O2, charge 0; SMILES O=O
- 2 x Fe(II)-[cytochrome b5]: GENERIC:10438; reactive part Fe(2+) (CHEBI:29033)
- 2 x H(+) [hydron]: CHEBI:15378; formula H, charge 1; SMILES [H+]
- (5Z)-eicosenoyl-CoA [(5Z)-icosenoyl-CoA(4−)]: CHEBI:85268; formula C41H68N7O17P3S, charge -4; SMILES CCCCCCCCCCCCCC/C=C\CCCC(=O)SCCNC(=O)CCNC(=O)[C@H](O)C(C)(C)COP(=O)([O-])OP(=O)([O-])OC[C@H]1O[C@@H](n2cnc3c(N)ncnc32)[C@H](O)[C@@H]1OP(=O)([O-])[O-]
- 2 x Fe(III)-[cytochrome b5]: GENERIC:10439; reactive part Fe(3+) (CHEBI:29034)
- 2 x H2O [water]: CHEBI:15377; formula H2O, charge 0; SMILES O
Reaction SMILES (left to right): CCCCCCCCCCCCCCCCCCCC(=O)SCCNC(=O)CCNC(=O)[C@H](O)C(C)(C)COP(=O)([O-])OP(=O)([O-])OC[C@H]1O[C@@H](N2C=NC3=C2N=CN=C3N)[C@H](O)[C@@H]1OP(=O)([O-])[O-].[Fe+2].[Fe+2].O=O.[H+].[H+]>>CCCCCCCCCCCCCC/C=C\CCCC(=O)SCCNC(=O)CCNC(=O)[C@H](O)C(C)(C)COP(=O)([O-])OP(=O)([O-])OC[C@H]1O[C@@H](N2C=NC3=C2N=CN=C3N)[C@H](O)[C@@H]1OP(=O)([O-])[O-].[Fe+3].[Fe+3].[H]O[H].[H]O[H]
Status: approved, chemically balanced.
Cross-references: MetaCyc RXN-8372; KEGG R10926

Enzymes curated in Swiss-Prot (1 proteins, 1 organisms):
- Limnanthes douglasii (Douglas' meadowfoam): Icosanoyl-CoA 5-desaturase (Q9FV68; experimental; PMID:10982439)

Literature: PMID:10982439
